Candidate Mus musculus genes, from OCR of the figure and alias matching: Mp, Alg3, Adam8, ras

Caption: Schematic graph elucidating the underlying mechanisms through which uPAR α1,3-mannosylation catalyzed by ALG3 enhances uPA/uPAR activation and uPAR with ADAM8 interaction, which promotes ovarian cancer metastasis via the ADAM8/Ras/ERK pathway.
Paper: ALG3 Promotes Peritoneal Metastasis of Ovarian Cancer through Increasing Interaction of α1,3-mannosylated uPAR and ADAM8. Xinyuan Cui, et al. Cells. 2022 Oct;11(19):3141. PMC9563302, F8
Pathway figure: ALG3 Promotes Peritoneal Metastasis of Ovarian Cancer through Increasing Interaction of A1,3-mannosylated uPAR and ADAM8
